Pathway: glycerol degradation via glycerol kinase pathway
Organism: Borrelia duttonii (strain Ly)

Class: Polyol metabolism

Sub-pathway: sn-glycerol 3-phosphate from glycerol
Step 1 of 1: Glycerol kinase, gene glpK (BDU_241), UniProt B5RL65, EC 2.7.1.30
  glycerol + ATP = sn-glycerol 3-phosphate + ADP + H(+) [RHEA:21644]
  Regulation: Inhibited by fructose 1,6-bisphosphate (FBP).
  Function: Key enzyme in the regulation of glycerol uptake and metabolism. Catalyzes the phosphorylation of glycerol to yield sn-glycerol 3-phosphate.
  Evidence for the pathway: by sequence model
